CKB: pathway-derived functional interactions
Reactome functional interaction network. Organism: Homo sapiens.

- CKB is functionally linked, without direction, to [same complex] CKM.